Hydrogen sulfide biosynthesis in Catharanthus roseus (Madagascar periwinkle) (Vinca rosea)

Class: Sulfur metabolism

Sub-pathway: sulfite from sulfate
Step 2 of 3: Adenylyl-sulfate kinase, chloroplastic, gene AKN, UniProt O49204, EC 2.7.1.25
  adenosine 5'-phosphosulfate + ATP = 3'-phosphoadenylyl sulfate + ADP + H(+) [RHEA:24152]
  Location: Plastid, chloroplast
